alpha-D-mannosyl-(1->3)-N-acetyl-alpha-D-galctosaminyl-1-diphospho-di-trans,octa-cis-undecaprenol (cpd39264) in ModelSEED biochemistry

formula C69H113NO17P2, charge -2; SMILES CC(=O)N[C@H]1[C@@H](OP(=O)([O-])OP(=O)([O-])OC/C=C(/C)CC/C=C(/C)CC/C=C(/C)CC/C=C(/C)CC/C=C(/C)CC/C=C(/C)CC/C=C(/C)CC/C=C(/C)CC/C=C(\C)CC/C=C(\C)CCC=C(C)C)O[C@H](CO)[C@H](O)[C@@H]1O[C@H]1O[C@H](CO)[C@@H](O)[C@H](O)[C@@H]1O; InChIKey WZXSCLOEBAZOTJ-AIXVZFPVSA-L

Synonyms: alpha-D-Man-(1->3)-alpha-D-GalNAc-PP-Und; alpha-D-Man-(1->3)-alpha-D-GalNAc-diphospho-ditrans,octacis-undecaprenol; alpha-D-mannopyranosyl-(1->3)-N-acetyl-alpha-D-galactosaminyldiphospho-ditrans,octacis-undecaprenol

MetaCyc CPD-24147; ChEBI 167140

Formed in:
- GDP-mannose + N-Acetyl-alpha-D-galactosaminyl-diphospho-ditrans,octacis-undecaprenol <=> GDP + H+ + alpha-D-mannosyl-(1->3)-N-acetyl-alpha-D-galctosaminyl-1-diphospho-di-trans,octa-cis-undecaprenol (rxn56096)
Consumed in:
- GDP-mannose + alpha-D-mannosyl-(1->3)-N-acetyl-alpha-D-galctosaminyl-1-diphospho-di-trans,octa-cis-undecaprenol <=> GDP + H+ + alpha-D-Man-(1->2)-alpha-D-Man-(1->3)-alpha-D-GalNAc-PP-Und (rxn60145)